Drug: Decitabine (USAN/INN)
KEGG drug D03665
Also called: Dacogen (TN)

Properties:
Formula: C8H12N4O4
Exact mass: 228.0859
Mol weight: 228.21

Efficacy:
Antineoplastic, Antimetabolite

Diseases:
Myelodysplastic syndromes

Targets:
DNMT

Pathways of the targets:
Cysteine and methionine metabolism (hsa00270)
MicroRNAs in cancer (hsa05206)

Class:
Antineoplastic
DG02018  Antimetabolite
DG01958  Nucleic acid derivative, antineoplastic
DG01439  Arabinofuranosyl type antineoplastic

Products:
DECITABINE (Accord Healthcare), DECITABINE (Amneal Pharmaceuticals LLC), DECITABINE (Athenex Pharmaceutical Division), DECITABINE (BluePoint Laboratories), DECITABINE (Cipla USA), DECITABINE (Cipla USA), DECITABINE (Dr. Reddy's Laboratories), DECITABINE (Dr. Reddy's Laboratories), DECITABINE (Dr.Reddy's Laboratories Limited), DECITABINE (Fresenius Kabi USA), DECITABINE (Gland Pharma Limited), DECITABINE (Ingenus Pharmaceuticals), DECITABINE (Lupin Pharmaceuticals), DECITABINE (MSN LABORATORIES PRIVATE LIMITED), DECITABINE (Meitheal Pharmaceuticals), DECITABINE (Mylan Institutional LLC), DECITABINE (Nivagen Pharmaceuticals), DECITABINE (NorthStar RxLLC), DECITABINE (Northstar Rx LLC), DECITABINE (Northstar Rx LLC), DECITABINE (Novadoz Pharmaceuticals LLC), DECITABINE (Novadoz Pharmaceuticals LLC), DECITABINE (Qilu Pharmaceutical), DECITABINE (Sagent Pharmaceuticals), DECITABINE (Sandoz), DECITABINE (Wockhardt USA LLC.)

Classification:
Anatomical Therapeutic Chemical (ATC) classification > L ANTINEOPLASTIC AND IMMUNOMODULATING AGENTS > L01 ANTINEOPLASTIC AGENTS > L01B ANTIMETABOLITES > L01BC Pyrimidine analogues > L01BC08 Decitabine
USP drug classification > Antineoplastics > Antimetabolites > Decitabine
Drug groups > Antineoplastic > DG02018  Antimetabolite > DG01958  Nucleic acid derivative, antineoplastic > DG01439  Arabinofuranosyl type antineoplastic
Drug classes > Antineoplastic > DG02018  Antimetabolite
Target-based classification of drugs > Enzymes > Transferases (EC2) > Methyltransferases > DNMT
New drug approvals in the USA [br08319.html] > New molecular entities and new therapeutic biological products
New drug approvals in Europe [br08329.html] > European public assessment reports (EPAR) authorised medicine
New drug approvals in the USA, Europe and Japan [br08328.html] > Approval dates by FDA, EMA and PMDA

Comment:
Cytidine analog
ATC code: L01BC08
Product: D03665<US>
Product (mixture): D11848<US>

Cross-references:
CAS: 2353-33-5
PubChem: 17397761
LigandBox: D03665
NIKKAJI: J91.053H
